2,4-Dichlorophenoxyacetic Acid (part 2 of 2)
Mus musculus, Comparative Toxicogenomics Database, MeSH D015084

- [lard co-treated with Cholesterol, Dietary co-treated with Dietary Sucrose co-treated with Fructose co-treated with Glucose co-treated with 2,4-Dichlorophenoxyacetic Acid] results in decreased expression of MIR7659 mRNA (PMID 37567420)
- 2,4-Dichlorophenoxyacetic Acid inhibits the reaction [[Sucrose co-treated with Dietary Fats] results in increased expression of MKI67 mRNA] (PMID 37516258)
- [lard co-treated with Cholesterol, Dietary co-treated with Dietary Sucrose co-treated with Fructose co-treated with Glucose co-treated with 2,4-Dichlorophenoxyacetic Acid] results in increased expression of MTHFD2 mRNA (PMID 37567420)
- [lard co-treated with Cholesterol, Dietary co-treated with Dietary Sucrose co-treated with Fructose co-treated with Glucose co-treated with 2,4-Dichlorophenoxyacetic Acid] results in decreased expression of NANP mRNA (PMID 37567420)
- [Lipopolysaccharides co-treated with 2,4-Dichlorophenoxyacetic Acid] results in increased expression of NFKB1 mRNA (PMID 33865415)
- [Lipopolysaccharides co-treated with 2,4-Dichlorophenoxyacetic Acid] results in increased expression of NFKB1 protein (PMID 33865415)
- lycium barbarum polysaccharide inhibits the reaction [2,4-Dichlorophenoxyacetic Acid results in increased expression of NLRP3 protein] (PMID 35099110)
- NLRP3 protein promotes the reaction [2,4-Dichlorophenoxyacetic Acid results in increased expression of SQSTM1 mRNA] (PMID 35099110)
- NLRP3 protein promotes the reaction [2,4-Dichlorophenoxyacetic Acid results in increased expression of SQSTM1 protein] (PMID 35099110)
- [lard co-treated with Cholesterol, Dietary co-treated with Dietary Sucrose co-treated with Fructose co-treated with Glucose co-treated with 2,4-Dichlorophenoxyacetic Acid] results in decreased expression of NOBOX mRNA (PMID 37567420)
- 2,4-Dichlorophenoxyacetic Acid binds to and results in increased activity of NR1I2 protein (PMID 21115097)
- [lard co-treated with Cholesterol, Dietary co-treated with Dietary Sucrose co-treated with Fructose co-treated with Glucose co-treated with 2,4-Dichlorophenoxyacetic Acid] results in increased expression of NRG1 mRNA (PMID 37567420)
- [lard co-treated with Cholesterol, Dietary co-treated with Dietary Sucrose co-treated with Fructose co-treated with Glucose co-treated with 2,4-Dichlorophenoxyacetic Acid] results in increased expression of NT5C1A mRNA (PMID 37567420)
- [lard co-treated with Cholesterol, Dietary co-treated with Dietary Sucrose co-treated with Fructose co-treated with Glucose co-treated with 2,4-Dichlorophenoxyacetic Acid] results in increased expression of NTM mRNA (PMID 37567420)
- [lard co-treated with Cholesterol, Dietary co-treated with Dietary Sucrose co-treated with Fructose co-treated with Glucose co-treated with 2,4-Dichlorophenoxyacetic Acid] results in decreased expression of NXPH4 mRNA (PMID 37567420)
- [lard co-treated with Cholesterol, Dietary co-treated with Dietary Sucrose co-treated with Fructose co-treated with Glucose co-treated with 2,4-Dichlorophenoxyacetic Acid] results in decreased expression of OR2Y1F mRNA (PMID 37567420)
- [lard co-treated with Cholesterol, Dietary co-treated with Dietary Sucrose co-treated with Fructose co-treated with Glucose co-treated with 2,4-Dichlorophenoxyacetic Acid] results in increased expression of PCDH10 mRNA (PMID 37567420)
- [lard co-treated with Cholesterol, Dietary co-treated with Dietary Sucrose co-treated with Fructose co-treated with Glucose co-treated with 2,4-Dichlorophenoxyacetic Acid] results in decreased expression of PCDHGA8 mRNA (PMID 37567420)
- [2,4-Dichlorophenoxyacetic Acid co-treated with Glyphosate] promotes the reaction [[lard co-treated with Cholesterol co-treated with Glucose co-treated with Sucrose co-treated with Fructose] results in decreased expression of PCNA protein] (PMID 37615203)
- [2,4-Dichlorophenoxyacetic Acid co-treated with Glyphosate] results in decreased expression of PCNA protein (PMID 37615203)
- [2,4-Dichlorophenoxyacetic Acid co-treated with lard co-treated with Cholesterol co-treated with Glucose co-treated with Sucrose co-treated with Fructose] results in decreased expression of PCNA protein (PMID 37615203)
- [lard co-treated with Cholesterol, Dietary co-treated with Dietary Sucrose co-treated with Fructose co-treated with Glucose co-treated with 2,4-Dichlorophenoxyacetic Acid] results in decreased expression of PCSK2 mRNA (PMID 37567420)
- [lard co-treated with Cholesterol, Dietary co-treated with Dietary Sucrose co-treated with Fructose co-treated with Glucose co-treated with 2,4-Dichlorophenoxyacetic Acid] results in increased expression of PENK mRNA (PMID 37567420)
- [lard co-treated with Cholesterol, Dietary co-treated with Dietary Sucrose co-treated with Fructose co-treated with Glucose co-treated with 2,4-Dichlorophenoxyacetic Acid] results in decreased expression of PER3 mRNA (PMID 37567420)
- [lard co-treated with Cholesterol, Dietary co-treated with Dietary Sucrose co-treated with Fructose co-treated with Glucose co-treated with 2,4-Dichlorophenoxyacetic Acid] results in increased expression of PHGDH mRNA (PMID 37567420)
- [lard co-treated with Cholesterol, Dietary co-treated with Dietary Sucrose co-treated with Fructose co-treated with Glucose co-treated with 2,4-Dichlorophenoxyacetic Acid] results in increased expression of PILRB2 mRNA (PMID 37567420)
- [lard co-treated with Cholesterol, Dietary co-treated with Dietary Sucrose co-treated with Fructose co-treated with Glucose co-treated with 2,4-Dichlorophenoxyacetic Acid] results in increased expression of PLXDC1 mRNA (PMID 37567420)
- [lard co-treated with Cholesterol, Dietary co-treated with Dietary Sucrose co-treated with Fructose co-treated with Glucose co-treated with 2,4-Dichlorophenoxyacetic Acid] results in decreased expression of PNPLA3 mRNA (PMID 37567420)
- PPARA protein results in increased susceptibility to 2,4-Dichlorophenoxyacetic Acid (PMID 26838045)
- [lard co-treated with Cholesterol, Dietary co-treated with Dietary Sucrose co-treated with Fructose co-treated with Glucose co-treated with 2,4-Dichlorophenoxyacetic Acid] results in increased expression of PROK1 mRNA (PMID 37567420)
- [lard co-treated with Cholesterol, Dietary co-treated with Dietary Sucrose co-treated with Fructose co-treated with Glucose co-treated with 2,4-Dichlorophenoxyacetic Acid] results in increased expression of PRR33 mRNA (PMID 37567420)
- [lard co-treated with Cholesterol, Dietary co-treated with Dietary Sucrose co-treated with Fructose co-treated with Glucose co-treated with 2,4-Dichlorophenoxyacetic Acid] results in decreased expression of R3HDML mRNA (PMID 37567420)
- [lard co-treated with Cholesterol, Dietary co-treated with Dietary Sucrose co-treated with Fructose co-treated with Glucose co-treated with 2,4-Dichlorophenoxyacetic Acid] results in decreased expression of RASL12 mRNA (PMID 37567420)
- [lard co-treated with Cholesterol, Dietary co-treated with Dietary Sucrose co-treated with Fructose co-treated with Glucose co-treated with 2,4-Dichlorophenoxyacetic Acid] results in increased expression of RBPJL mRNA (PMID 37567420)
- [lard co-treated with Cholesterol, Dietary co-treated with Dietary Sucrose co-treated with Fructose co-treated with Glucose co-treated with 2,4-Dichlorophenoxyacetic Acid] results in decreased expression of RD3 mRNA (PMID 37567420)
- [lard co-treated with Cholesterol, Dietary co-treated with Dietary Sucrose co-treated with Fructose co-treated with Glucose co-treated with 2,4-Dichlorophenoxyacetic Acid] results in increased expression of RECQL4 mRNA (PMID 37567420)
- [lard co-treated with Cholesterol, Dietary co-treated with Dietary Sucrose co-treated with Fructose co-treated with Glucose co-treated with 2,4-Dichlorophenoxyacetic Acid] results in increased expression of RMI2 mRNA (PMID 37567420)
- [lard co-treated with Cholesterol, Dietary co-treated with Dietary Sucrose co-treated with Fructose co-treated with Glucose co-treated with 2,4-Dichlorophenoxyacetic Acid] results in decreased expression of RPTN mRNA (PMID 37567420)
- [lard co-treated with Cholesterol, Dietary co-treated with Dietary Sucrose co-treated with Fructose co-treated with Glucose co-treated with 2,4-Dichlorophenoxyacetic Acid] results in decreased expression of SBSN mRNA (PMID 37567420)
- [lard co-treated with Cholesterol, Dietary co-treated with Dietary Sucrose co-treated with Fructose co-treated with Glucose co-treated with 2,4-Dichlorophenoxyacetic Acid] results in increased expression of SCARNA17 mRNA (PMID 37567420)
- [lard co-treated with Cholesterol, Dietary co-treated with Dietary Sucrose co-treated with Fructose co-treated with Glucose co-treated with 2,4-Dichlorophenoxyacetic Acid] results in decreased expression of SIK1 mRNA (PMID 37567420)
- Potassium promotes the reaction [SLC22A12 protein results in increased uptake of 2,4-Dichlorophenoxyacetic Acid] (PMID 15284287)
- 2,4-Dichlorophenoxyacetic Acid inhibits the reaction [SLC22A19 protein results in increased uptake of ochratoxin A] (PMID 15068970)
- 2,4-Dichlorophenoxyacetic Acid inhibits the reaction [SLC22A20 protein results in increased uptake of estrone sulfate] (PMID 16478971)
- [lard co-treated with Cholesterol, Dietary co-treated with Dietary Sucrose co-treated with Fructose co-treated with Glucose co-treated with 2,4-Dichlorophenoxyacetic Acid] results in decreased expression of SLC22A3 mRNA (PMID 37567420)
- [lard co-treated with Cholesterol, Dietary co-treated with Dietary Sucrose co-treated with Fructose co-treated with Glucose co-treated with 2,4-Dichlorophenoxyacetic Acid] results in decreased expression of SLC26A3 mRNA (PMID 37567420)
- [lard co-treated with Cholesterol, Dietary co-treated with Dietary Sucrose co-treated with Fructose co-treated with Glucose co-treated with 2,4-Dichlorophenoxyacetic Acid] results in increased expression of SMGC mRNA (PMID 37567420)
- 2,4-Dichlorophenoxyacetic Acid inhibits the reaction [[Sucrose co-treated with Dietary Fats] results in increased expression of SOD1 mRNA] (PMID 37516258)
- [lard co-treated with Cholesterol, Dietary co-treated with Dietary Sucrose co-treated with Fructose co-treated with Glucose co-treated with 2,4-Dichlorophenoxyacetic Acid] results in decreased expression of SPP1 mRNA (PMID 37567420)
- [lard co-treated with Cholesterol, Dietary co-treated with Dietary Sucrose co-treated with Fructose co-treated with Glucose co-treated with 2,4-Dichlorophenoxyacetic Acid] results in increased expression of SPTA1 mRNA (PMID 37567420)
- lycium barbarum polysaccharide inhibits the reaction [2,4-Dichlorophenoxyacetic Acid results in increased expression of SQSTM1 mRNA] (PMID 35099110)
- lycium barbarum polysaccharide inhibits the reaction [2,4-Dichlorophenoxyacetic Acid results in increased expression of SQSTM1 protein] (PMID 35099110)
- [lard co-treated with Cholesterol, Dietary co-treated with Dietary Sucrose co-treated with Fructose co-treated with Glucose co-treated with 2,4-Dichlorophenoxyacetic Acid] results in increased expression of STX19 mRNA (PMID 37567420)
- [lard co-treated with Cholesterol, Dietary co-treated with Dietary Sucrose co-treated with Fructose co-treated with Glucose co-treated with 2,4-Dichlorophenoxyacetic Acid] results in decreased expression of TBX15 mRNA (PMID 37567420)
- [lard co-treated with Cholesterol, Dietary co-treated with Dietary Sucrose co-treated with Fructose co-treated with Glucose co-treated with 2,4-Dichlorophenoxyacetic Acid] results in decreased expression of TDRD9 mRNA (PMID 37567420)
- [lard co-treated with Cholesterol, Dietary co-treated with Dietary Sucrose co-treated with Fructose co-treated with Glucose co-treated with 2,4-Dichlorophenoxyacetic Acid] results in decreased expression of TLCD2 mRNA (PMID 37567420)
- [lard co-treated with Cholesterol, Dietary co-treated with Dietary Sucrose co-treated with Fructose co-treated with Glucose co-treated with 2,4-Dichlorophenoxyacetic Acid] results in increased expression of TMEM232 mRNA (PMID 37567420)
- [lard co-treated with Cholesterol, Dietary co-treated with Dietary Sucrose co-treated with Fructose co-treated with Glucose co-treated with 2,4-Dichlorophenoxyacetic Acid] results in decreased expression of TMEM52 mRNA (PMID 37567420)
- 2,4-Dichlorophenoxyacetic Acid inhibits the reaction [[Sucrose co-treated with Dietary Fats] results in increased expression of TNF mRNA] (PMID 37516258)
- lycium barbarum polysaccharide inhibits the reaction [2,4-Dichlorophenoxyacetic Acid results in increased expression of TNF protein] (PMID 35099110)
- [lard co-treated with Cholesterol, Dietary co-treated with Dietary Sucrose co-treated with Fructose co-treated with Glucose co-treated with 2,4-Dichlorophenoxyacetic Acid] results in increased expression of TNFSF14 mRNA (PMID 37567420)
- 2,4-Dichlorophenoxyacetic Acid inhibits the reaction [[Sucrose co-treated with Dietary Fats] results in increased expression of TP53 mRNA] (PMID 37516258)
- [lard co-treated with Cholesterol, Dietary co-treated with Dietary Sucrose co-treated with Fructose co-treated with Glucose co-treated with 2,4-Dichlorophenoxyacetic Acid] results in increased expression of TPSB2 mRNA (PMID 37567420)
- [lard co-treated with Cholesterol, Dietary co-treated with Dietary Sucrose co-treated with Fructose co-treated with Glucose co-treated with 2,4-Dichlorophenoxyacetic Acid] results in increased expression of TRBV13-2 mRNA (PMID 37567420)
- [Lipopolysaccharides co-treated with 2,4-Dichlorophenoxyacetic Acid] results in increased expression of TRP53 mRNA (PMID 33865415)
- [Lipopolysaccharides co-treated with 2,4-Dichlorophenoxyacetic Acid] results in increased expression of TRP53 protein (PMID 33865415)
- [lard co-treated with Cholesterol, Dietary co-treated with Dietary Sucrose co-treated with Fructose co-treated with Glucose co-treated with 2,4-Dichlorophenoxyacetic Acid] results in increased expression of TRP73 mRNA (PMID 37567420)
- [lard co-treated with Cholesterol, Dietary co-treated with Dietary Sucrose co-treated with Fructose co-treated with Glucose co-treated with 2,4-Dichlorophenoxyacetic Acid] results in decreased expression of TSKU mRNA (PMID 37567420)
- [lard co-treated with Cholesterol, Dietary co-treated with Dietary Sucrose co-treated with Fructose co-treated with Glucose co-treated with 2,4-Dichlorophenoxyacetic Acid] results in increased expression of UGT1A1 mRNA (PMID 37567420)
- [lard co-treated with Cholesterol, Dietary co-treated with Dietary Sucrose co-treated with Fructose co-treated with Glucose co-treated with 2,4-Dichlorophenoxyacetic Acid] results in increased expression of UGT1A2 mRNA (PMID 37567420)
- [lard co-treated with Cholesterol, Dietary co-treated with Dietary Sucrose co-treated with Fructose co-treated with Glucose co-treated with 2,4-Dichlorophenoxyacetic Acid] results in decreased expression of UPP2 mRNA (PMID 37567420)
- [lard co-treated with Cholesterol, Dietary co-treated with Dietary Sucrose co-treated with Fructose co-treated with Glucose co-treated with 2,4-Dichlorophenoxyacetic Acid] results in increased expression of VASH2 mRNA (PMID 37567420)
- [lard co-treated with Cholesterol, Dietary co-treated with Dietary Sucrose co-treated with Fructose co-treated with Glucose co-treated with 2,4-Dichlorophenoxyacetic Acid] results in increased expression of VMN2R3 mRNA (PMID 37567420)
- [lard co-treated with Cholesterol, Dietary co-treated with Dietary Sucrose co-treated with Fructose co-treated with Glucose co-treated with 2,4-Dichlorophenoxyacetic Acid] results in decreased expression of VWA1 mRNA (PMID 37567420)
- [lard co-treated with Cholesterol, Dietary co-treated with Dietary Sucrose co-treated with Fructose co-treated with Glucose co-treated with 2,4-Dichlorophenoxyacetic Acid] results in decreased expression of WFDC16 mRNA (PMID 37567420)
- [lard co-treated with Cholesterol, Dietary co-treated with Dietary Sucrose co-treated with Fructose co-treated with Glucose co-treated with 2,4-Dichlorophenoxyacetic Acid] results in decreased expression of XLR3A mRNA (PMID 37567420)
- [lard co-treated with Cholesterol, Dietary co-treated with Dietary Sucrose co-treated with Fructose co-treated with Glucose co-treated with 2,4-Dichlorophenoxyacetic Acid] results in decreased expression of ZFAND4 mRNA (PMID 37567420)

Effects on cell and tissue processes:
- [2,4-Dichlorophenoxyacetic Acid co-treated with Glyphosate] promotes the reaction [[lard co-treated with Cholesterol co-treated with Glucose co-treated with Sucrose co-treated with Fructose] results in decreased cell population proliferation], in Spermatogonia (PMID 37615203)
- [2,4-Dichlorophenoxyacetic Acid co-treated with Glyphosate] promotes the reaction [[lard co-treated with Cholesterol co-treated with Glucose co-treated with Sucrose co-treated with Fructose] results in decreased cell population proliferation], in Epididymis, Epithelial Cells (PMID 37615203)
- [2,4-Dichlorophenoxyacetic Acid co-treated with Glyphosate] promotes the reaction [[[lard co-treated with Cholesterol co-treated with Glucose co-treated with Sucrose co-treated with Fructose] results in decreased cell population proliferation] which results in decreased expression of PCNA protein], in Spermatogonia (PMID 37615203)
- [2,4-Dichlorophenoxyacetic Acid co-treated with Glyphosate] promotes the reaction [[[lard co-treated with Cholesterol co-treated with Glucose co-treated with Sucrose co-treated with Fructose] results in decreased cell population proliferation] which results in decreased expression of PCNA protein], in Epididymis, Epithelial Cells (PMID 37615203)
- [2,4-Dichlorophenoxyacetic Acid co-treated with lard co-treated with Cholesterol co-treated with Glucose co-treated with Sucrose co-treated with Fructose] results in decreased cell population proliferation, in Spermatogonia (PMID 37615203)
- [[2,4-Dichlorophenoxyacetic Acid co-treated with lard co-treated with Cholesterol co-treated with Glucose co-treated with Sucrose co-treated with Fructose] results in decreased cell population proliferation] which results in decreased expression of PCNA protein, in Spermatogonia (PMID 37615203)
- 2,4-Dichlorophenoxyacetic Acid promotes the reaction [[lard co-treated with Cholesterol co-treated with Glucose co-treated with Sucrose co-treated with Fructose] results in decreased cell population proliferation], in Epididymis, Epithelial Cells (PMID 37615203)
- 2,4-Dichlorophenoxyacetic Acid promotes the reaction [[[lard co-treated with Cholesterol co-treated with Glucose co-treated with Sucrose co-treated with Fructose] results in decreased cell population proliferation] which results in decreased expression of PCNA protein], in Epididymis, Epithelial Cells (PMID 37615203)
- 2,4-Dichlorophenoxyacetic Acid results in decreased cell population proliferation, in Epididymis, Epithelial Cells (PMID 37615203)
- [2,4-Dichlorophenoxyacetic Acid results in decreased cell population proliferation] which results in decreased expression of PCNA protein, in Epididymis, Epithelial Cells (PMID 37615203)
- [Glyphosate co-treated with 2,4-Dichlorophenoxyacetic Acid co-treated with lard co-treated with Cholesterol, Dietary co-treated with Dietary Sucrose co-treated with Fructose co-treated with Glucose] results in decreased cell population proliferation, in Kidney Tubules, Epithelial Cells (PMID 37567420)
- 2,4-Dichlorophenoxyacetic Acid results in decreased cholesterol biosynthetic process, in Leydig Cells (PMID 26838045)
- 2,4-Dichlorophenoxyacetic Acid results in decreased cytoplasmic microtubule organization, in 3T3 Cells (PMID 3806697)
- [2,4-Dichlorophenoxyacetic Acid co-treated with 2,4,5-Trichlorophenoxyacetic Acid] results in decreased DNA biosynthetic process, in 3T3 Cells (PMID 3806697)
- 2,4-Dichlorophenoxyacetic Acid results in decreased DNA biosynthetic process, in 3T3 Cells (PMID 3806697)
- 2,4-Dichlorophenoxyacetic Acid affects leukocyte homeostasis, in Blood (PMID 33865415)
- 2,4-Dichlorophenoxyacetic Acid affects leukocyte homeostasis, in Lung (PMID 33865415)
- [2,4-Dichlorophenoxyacetic Acid affects leukocyte homeostasis] which affects lymphocyte homeostasis, in Blood, Lymphocytes (PMID 33865415)
- [2,4-Dichlorophenoxyacetic Acid affects leukocyte homeostasis] which affects neutrophil homeostasis, in Blood, Neutrophils (PMID 33865415)
- [2,4-Dichlorophenoxyacetic Acid affects leukocyte homeostasis] which affects neutrophil homeostasis, in Lung, Neutrophils (PMID 33865415)
- [Lipopolysaccharides co-treated with 2,4-Dichlorophenoxyacetic Acid] affects leukocyte homeostasis, in Lung (PMID 33865415)
- [Lipopolysaccharides co-treated with 2,4-Dichlorophenoxyacetic Acid] affects leukocyte homeostasis, in Blood (PMID 33865415)
- [[Lipopolysaccharides co-treated with 2,4-Dichlorophenoxyacetic Acid] affects leukocyte homeostasis] which affects lymphocyte homeostasis, in Blood, Lymphocytes (PMID 33865415)
- [[Lipopolysaccharides co-treated with 2,4-Dichlorophenoxyacetic Acid] affects leukocyte homeostasis] which affects neutrophil homeostasis, in Lung, Neutrophils (PMID 33865415)
- [[Lipopolysaccharides co-treated with 2,4-Dichlorophenoxyacetic Acid] affects leukocyte homeostasis] which affects neutrophil homeostasis, in Blood, Neutrophils (PMID 33865415)
- [2,4-Dichlorophenoxyacetic Acid co-treated with Glyphosate] promotes the reaction [[[lard co-treated with Cholesterol co-treated with Glucose co-treated with Sucrose co-treated with Fructose] affects spermatogenesis] which results in decreased Leydig cell proliferation], in Leydig Cells (PMID 37615203)
- 2,4-Dichlorophenoxyacetic Acid promotes the reaction [[[lard co-treated with Cholesterol co-treated with Glucose co-treated with Sucrose co-treated with Fructose] affects spermatogenesis] which results in decreased Leydig cell proliferation], in Leydig Cells (PMID 37615203)
- 2,4-Dichlorophenoxyacetic Acid results in increased lipid oxidation, in Sertoli Cells, Cell Line (PMID 36214342)
- [2,4-Dichlorophenoxyacetic Acid results in increased lipid oxidation] which results in increased abundance of Malondialdehyde, in Sertoli Cells, Cell Line (PMID 36214342)
- lycium barbarum polysaccharide inhibits the reaction [2,4-Dichlorophenoxyacetic Acid results in increased lipid oxidation], in Sertoli Cells, Cell Line (PMID 36214342)
- lycium barbarum polysaccharide inhibits the reaction [[2,4-Dichlorophenoxyacetic Acid results in increased lipid oxidation] which results in increased abundance of Malondialdehyde], in Sertoli Cells, Cell Line (PMID 36214342)
- [Glyphosate co-treated with 2,4-Dichlorophenoxyacetic Acid co-treated with lard co-treated with Cholesterol, Dietary co-treated with Dietary Sucrose co-treated with Fructose co-treated with Glucose] results in increased macrophage migration, in Kidney (PMID 37567420)
- 2,4-Dichlorophenoxyacetic Acid results in increased membrane lipid catabolic process, in Cell Line, Microglia (PMID 35099110)
- lycium barbarum polysaccharide inhibits the reaction [2,4-Dichlorophenoxyacetic Acid results in increased membrane lipid catabolic process], in Cell Line, Microglia (PMID 35099110)
- [2,4-Dichlorophenoxyacetic Acid co-treated with 2,4,5-Trichlorophenoxyacetic Acid] results in decreased microtubule cytoskeleton organization, in 3T3 Cells (PMID 3806697)
- 2,4-Dichlorophenoxyacetic Acid results in increased negative regulation of autophagy, in Cell Line, Microglia (PMID 35099110)
- NLRP3 protein inhibits the reaction [2,4-Dichlorophenoxyacetic Acid results in increased negative regulation of autophagy], in Cell Line, Microglia (PMID 35099110)
- 2,4-Dichlorophenoxyacetic Acid results in increased negative regulation of cell population proliferation, in Embryonic Stem Cells (PMID 34626751)
- 2,4-Dichlorophenoxyacetic Acid results in increased negative regulation of cell population proliferation, in Sertoli Cells, Cell Line (PMID 36214342)
- lycium barbarum polysaccharide inhibits the reaction [2,4-Dichlorophenoxyacetic Acid results in increased negative regulation of cell population proliferation], in Sertoli Cells, Cell Line (PMID 36214342)
- 2,4-Dichlorophenoxyacetic Acid results in increased negative regulation of glutathione peroxidase activity, in Sertoli Cells, Cell Line (PMID 36214342)
- lycium barbarum polysaccharide inhibits the reaction [2,4-Dichlorophenoxyacetic Acid results in increased negative regulation of glutathione peroxidase activity], in Sertoli Cells, Cell Line (PMID 36214342)
- 2,4-Dichlorophenoxyacetic Acid results in increased negative regulation of mitochondrial membrane potential, in Cell Line, Microglia (PMID 35099110)
- lycium barbarum polysaccharide inhibits the reaction [2,4-Dichlorophenoxyacetic Acid results in increased negative regulation of mitochondrial membrane potential], in Cell Line, Microglia (PMID 35099110)
- 2,4-Dichlorophenoxyacetic Acid results in increased negative regulation of superoxide dismutase activity, in Sertoli Cells, Cell Line (PMID 36214342)
- lycium barbarum polysaccharide inhibits the reaction [2,4-Dichlorophenoxyacetic Acid results in increased negative regulation of superoxide dismutase activity], in Sertoli Cells, Cell Line (PMID 36214342)
- 2,4-Dichlorophenoxyacetic Acid results in increased positive regulation of apoptotic process, in Sertoli Cells, Cell Line (PMID 36214342)
- FAS protein promotes the reaction [2,4-Dichlorophenoxyacetic Acid results in increased positive regulation of apoptotic process], in Sertoli Cells, Cell Line (PMID 36214342)
- lycium barbarum polysaccharide inhibits the reaction [2,4-Dichlorophenoxyacetic Acid results in increased positive regulation of apoptotic process], in Sertoli Cells, Cell Line (PMID 36214342)
- 2,4-Dichlorophenoxyacetic Acid results in increased positive regulation of CD4-positive, alpha-beta T cell activation, in CD4-Positive T-Lymphocytes (PMID 20728597)
- 2,4-Dichlorophenoxyacetic Acid results in increased positive regulation of cell migration, in Cell Line, Microglia (PMID 35099110)
- lycium barbarum polysaccharide inhibits the reaction [2,4-Dichlorophenoxyacetic Acid results in increased positive regulation of cell migration], in Cell Line, Microglia (PMID 35099110)
- 2,4-Dichlorophenoxyacetic Acid inhibits the reaction [[Sucrose co-treated with Dietary Fats] results in increased positive regulation of cell population proliferation], in Prostate (PMID 37516258)
- 2,4-Dichlorophenoxyacetic Acid inhibits the reaction [[Sucrose co-treated with Dietary Fats] results in increased positive regulation of mast cell proliferation], in Prostate, Stromal Cells (PMID 37516258)
- 2,4-Dichlorophenoxyacetic Acid results in increased positive regulation of microglial cell activation, in Cell Line, Microglia (PMID 35099110)
- lycium barbarum polysaccharide inhibits the reaction [2,4-Dichlorophenoxyacetic Acid results in increased positive regulation of microglial cell activation], in Cell Line, Microglia (PMID 35099110)
- 2,4-Dichlorophenoxyacetic Acid results in increased positive regulation of reactive oxygen species biosynthetic process, in Cell Line, Microglia (PMID 35099110)
- 2,4-Dichlorophenoxyacetic Acid results in increased positive regulation of reactive oxygen species biosynthetic process, in Sertoli Cells, Cell Line (PMID 36214342)
- lycium barbarum polysaccharide inhibits the reaction [2,4-Dichlorophenoxyacetic Acid results in increased positive regulation of reactive oxygen species biosynthetic process], in Cell Line, Microglia (PMID 35099110)
- lycium barbarum polysaccharide inhibits the reaction [2,4-Dichlorophenoxyacetic Acid results in increased positive regulation of reactive oxygen species biosynthetic process], in Sertoli Cells, Cell Line (PMID 36214342)
- [lycium barbarum polysaccharide results in decreased response to herbicide] which results in decreased susceptibility to 2,4-Dichlorophenoxyacetic Acid, in Sertoli Cells, Cell Line (PMID 36214342)
- [2,4-Dichlorophenoxyacetic Acid co-treated with Glyphosate co-treated with lard co-treated with Cholesterol co-treated with Glucose co-treated with Sucrose co-treated with Fructose] affects testosterone biosynthetic process, in Serum (PMID 37615203)
- [[2,4-Dichlorophenoxyacetic Acid co-treated with Glyphosate co-treated with lard co-treated with Cholesterol co-treated with Glucose co-treated with Sucrose co-treated with Fructose] affects testosterone biosynthetic process] which results in decreased abundance of Testosterone, in Serum (PMID 37615203)
- [2,4-Dichlorophenoxyacetic Acid co-treated with lard co-treated with Cholesterol co-treated with Glucose co-treated with Sucrose co-treated with Fructose] affects testosterone biosynthetic process, in Serum (PMID 37615203)
- [[2,4-Dichlorophenoxyacetic Acid co-treated with lard co-treated with Cholesterol co-treated with Glucose co-treated with Sucrose co-treated with Fructose] affects testosterone biosynthetic process] which results in decreased abundance of Testosterone, in Serum (PMID 37615203)
- 2,4-Dichlorophenoxyacetic Acid results in decreased testosterone biosynthetic process, in Testis (PMID 26838045)
